Angiogenic cascade and metabolic reprogramming of ECs in tumorigenesis
The influence of endothelial metabolic reprogramming on the tumor microenvironment. Kelby Kane, et al. Oncogene. 2024 Nov 20;44(2). PMC11706781, F1

A Once a tumor grows to a certain size it requires an adequate supply of oxygen and nutrients from the vasculature. The hypoxic environment stimulates the release of pro-angiogenic factors that bind to receptors on endothelial cells, triggering the angiogenic switch. Pericyte detachment and basement membrane degradation facilitates endothelial tip cell migration towards the hypoxic source. Dll4 release from the tip cell binds to Notch1 on the adjacent cell to maintain the stalk cell phenotype. The imbalance of pro-angiogenic and anti-angiogenic signaling contributes to the formation of tortuous and hyperpermeable tumor blood vessels that do not function properly and further exacerbate hypoxia and nutrient deprivation. B Angiogenic ECs primarily utilize glycolysis for ATP production, while quiescent ECs upregulate FAO and downregulate other metabolic pathways to reduce oxidative stress. Glutaminolysis provides TCA intermediates and nitrogen for nucleotide pools to promote EC growth and migration and serves as a substrate for glutamate and asparagine production. Serine can be synthesized from the glycolytic intermediate 3-PG or taken up by ECs to support protein and nucleotide synthesis and glutathione production. In tumor endothelial cells, the glycolytic activator PFKFB3 is upregulated to drive tumor angiogenesis. Tumor ECs also display increased PHGDH expression. Glutamine and glutamine-derived aspartate are also critical metabolites supporting tumor angiogenesis. *Denotes enzymes and pathways upregulated in tumor ECs compared to ECs in normal tissues. Asn, asparagine; Asp, aspartate; Gln, glutamine; Glu, glutamate; Gly, glycine; Mal-CoA, malonyl-CoA; Ser, serine; SSP, serine synthesis pathway; TCA cycle, tricarboxylic acid cycle

Possible Homo sapiens genes, matched automatically to the figure's text: NOTCH1, PFKFB3, FASN, PHGDH, PSAT1, CPT1A, FAS, ASNS
